MNXR178581: RXN4KF-315.c

Reaction: (+)-phytocassane C (MNXM114780) = ent-3beta-hydroxy-cassa-12,15-diene-11-one (MNXM116119)
Not balanced or not checked.

The same reaction in each source database:
- ModelSEED rxn28864 (RXN4KF-315.c): ent-cassa-12,15-diene-3alpha-ol-11-keto = phytocassane C
